Osmoregulated periplasmic glucan (OPG) biosynthesis in Salmonella typhi

Class: Glycan metabolism

Member: Phosphoglycerol transferase I, gene mdoB (STY4894), UniProt Q8Z0W2, EC 2.7.8.20
  a phosphatidylglycerol + a membrane-derived-oligosaccharide D-glucose = a 1,2-diacyl-sn-glycerol + a membrane-derived-oligosaccharide 6-(glycerophospho)-D-glucose.
  Location: Cell inner membrane; Multi-pass membrane protein
  Evidence for the pathway: by sequence model
Member: Glucans biosynthesis protein C, gene mdoC (STY1186), UniProt Q8Z7L9, EC 2.1.-.-
  Location: Cell membrane; Multi-pass membrane protein
  Function: Necessary for the succinyl substitution of periplasmic glucans. Could catalyze the transfer of succinyl residues from the cytoplasmic side of the membrane to the nascent glucan backbones on the periplasmic side of the membrane.
  Evidence for the pathway: by sequence model
Member: Glucans biosynthesis protein D, gene mdoD (STY1442), UniProt Q8Z765
  Location: Periplasm
  Function: Probably involved in the control of the structural glucose backbone of osmoregulated periplasmic glucans (OPGs).
Member: Glucans biosynthesis protein G, gene mdoG (STY1187), UniProt P67558
  Location: Periplasm
  Function: Involved in the biosynthesis of osmoregulated periplasmic glucans (OPGs).
Member: Glucans biosynthesis glucosyltransferase H, gene mdoH (STY1188), UniProt Q8Z7L8, EC 2.4.1.-
  Location: Cell inner membrane; Multi-pass membrane protein
  Function: Involved in the biosynthesis of osmoregulated periplasmic glucans (OPGs).
  Evidence for the pathway: by sequence model
